Curated chemical-gene interactions, Comparative Toxicogenomics Database (part 9 of 110)
Organism: Homo sapiens

- [NOG protein co-treated with trichostatin A co-treated with the compound co-treated with 4-(5-benzo(1,3)dioxol-5-yl-4-pyridin-2-yl-1H-imidazol-2-yl)benzamide] results in increased expression of BACE2 mRNA (PMID 27188386)
- [NOG protein co-treated with Valproic Acid co-treated with the compound co-treated with 4-(5-benzo(1,3)dioxol-5-yl-4-pyridin-2-yl-1H-imidazol-2-yl)benzamide] results in increased expression of BACE2 mRNA (PMID 27188386)
- [NOG protein co-treated with Valproic Acid co-treated with the compound co-treated with 4-(5-benzo(1,3)dioxol-5-yl-4-pyridin-2-yl-1H-imidazol-2-yl)benzamide] results in decreased expression of BACH2 mRNA (PMID 27188386)
- [NOG protein co-treated with belinostat co-treated with the compound co-treated with 4-(5-benzo(1,3)dioxol-5-yl-4-pyridin-2-yl-1H-imidazol-2-yl)benzamide] results in increased expression of BAG2 mRNA (PMID 27188386)
- [NOG protein co-treated with entinostat co-treated with the compound co-treated with 4-(5-benzo(1,3)dioxol-5-yl-4-pyridin-2-yl-1H-imidazol-2-yl)benzamide] results in increased expression of BAG2 mRNA (PMID 27188386)
- [NOG protein co-treated with mercuric bromide co-treated with the compound co-treated with 4-(5-benzo(1,3)dioxol-5-yl-4-pyridin-2-yl-1H-imidazol-2-yl)benzamide] results in increased expression of BAG2 mRNA (PMID 27188386)
- [NOG protein co-treated with methylmercuric chloride co-treated with the compound co-treated with 4-(5-benzo(1,3)dioxol-5-yl-4-pyridin-2-yl-1H-imidazol-2-yl)benzamide] results in increased expression of BAG2 mRNA (PMID 27188386)
- [NOG protein co-treated with Panobinostat co-treated with the compound co-treated with 4-(5-benzo(1,3)dioxol-5-yl-4-pyridin-2-yl-1H-imidazol-2-yl)benzamide] results in increased expression of BAG2 mRNA (PMID 27188386)
- [NOG protein co-treated with p-Chloromercuribenzoic Acid co-treated with the compound co-treated with 4-(5-benzo(1,3)dioxol-5-yl-4-pyridin-2-yl-1H-imidazol-2-yl)benzamide] results in increased expression of BAG2 mRNA (PMID 27188386)
- [NOG protein co-treated with Phenylmercuric Acetate co-treated with the compound co-treated with 4-(5-benzo(1,3)dioxol-5-yl-4-pyridin-2-yl-1H-imidazol-2-yl)benzamide] results in increased expression of BAG2 mRNA (PMID 27188386)
- [NOG protein co-treated with trichostatin A co-treated with the compound co-treated with 4-(5-benzo(1,3)dioxol-5-yl-4-pyridin-2-yl-1H-imidazol-2-yl)benzamide] results in increased expression of BAG2 mRNA (PMID 27188386)
- [NOG protein co-treated with Valproic Acid co-treated with the compound co-treated with 4-(5-benzo(1,3)dioxol-5-yl-4-pyridin-2-yl-1H-imidazol-2-yl)benzamide] results in increased expression of BAG2 mRNA (PMID 27188386)
- [NOG protein co-treated with Vorinostat co-treated with the compound co-treated with 4-(5-benzo(1,3)dioxol-5-yl-4-pyridin-2-yl-1H-imidazol-2-yl)benzamide] results in increased expression of BAG2 mRNA (PMID 27188386)
- [NOG protein co-treated with mercuric bromide co-treated with the compound co-treated with 4-(5-benzo(1,3)dioxol-5-yl-4-pyridin-2-yl-1H-imidazol-2-yl)benzamide] results in increased expression of BAG3 mRNA (PMID 27188386)
- [NOG protein co-treated with methylmercuric chloride co-treated with the compound co-treated with 4-(5-benzo(1,3)dioxol-5-yl-4-pyridin-2-yl-1H-imidazol-2-yl)benzamide] results in increased expression of BAG3 mRNA (PMID 27188386)
- [NOG protein co-treated with p-Chloromercuribenzoic Acid co-treated with the compound co-treated with 4-(5-benzo(1,3)dioxol-5-yl-4-pyridin-2-yl-1H-imidazol-2-yl)benzamide] results in increased expression of BAG3 mRNA (PMID 27188386)
- [NOG protein co-treated with Phenylmercuric Acetate co-treated with the compound co-treated with 4-(5-benzo(1,3)dioxol-5-yl-4-pyridin-2-yl-1H-imidazol-2-yl)benzamide] results in increased expression of BAG3 mRNA (PMID 27188386)
- [NOG protein co-treated with Valproic Acid co-treated with the compound co-treated with 4-(5-benzo(1,3)dioxol-5-yl-4-pyridin-2-yl-1H-imidazol-2-yl)benzamide] results in increased expression of BAG3 mRNA (PMID 27188386)
- [NOG protein co-treated with p-Chloromercuribenzoic Acid co-treated with the compound co-treated with 4-(5-benzo(1,3)dioxol-5-yl-4-pyridin-2-yl-1H-imidazol-2-yl)benzamide] results in decreased expression of BAG5 mRNA (PMID 27188386)
- [NOG protein co-treated with Phenylmercuric Acetate co-treated with the compound co-treated with 4-(5-benzo(1,3)dioxol-5-yl-4-pyridin-2-yl-1H-imidazol-2-yl)benzamide] results in decreased expression of BAG5 mRNA (PMID 27188386)
- [NOG protein co-treated with entinostat co-treated with the compound co-treated with 4-(5-benzo(1,3)dioxol-5-yl-4-pyridin-2-yl-1H-imidazol-2-yl)benzamide] results in decreased expression of BAIAP2-DT mRNA (PMID 27188386)
- [NOG protein co-treated with Phenylmercuric Acetate co-treated with the compound co-treated with 4-(5-benzo(1,3)dioxol-5-yl-4-pyridin-2-yl-1H-imidazol-2-yl)benzamide] results in decreased expression of BAIAP2-DT mRNA (PMID 27188386)
- [NOG protein co-treated with trichostatin A co-treated with the compound co-treated with 4-(5-benzo(1,3)dioxol-5-yl-4-pyridin-2-yl-1H-imidazol-2-yl)benzamide] results in decreased expression of BAIAP2-DT mRNA (PMID 27188386)
- [NOG protein co-treated with Valproic Acid co-treated with the compound co-treated with 4-(5-benzo(1,3)dioxol-5-yl-4-pyridin-2-yl-1H-imidazol-2-yl)benzamide] results in decreased expression of BAIAP2-DT mRNA (PMID 27188386)
- [NOG protein co-treated with Phenylmercuric Acetate co-treated with the compound co-treated with 4-(5-benzo(1,3)dioxol-5-yl-4-pyridin-2-yl-1H-imidazol-2-yl)benzamide] results in decreased expression of BAIAP2L1 mRNA (PMID 27188386)
- [NOG protein co-treated with belinostat co-treated with the compound co-treated with 4-(5-benzo(1,3)dioxol-5-yl-4-pyridin-2-yl-1H-imidazol-2-yl)benzamide] results in increased expression of BAMBI mRNA (PMID 27188386)
- [NOG protein co-treated with entinostat co-treated with the compound co-treated with 4-(5-benzo(1,3)dioxol-5-yl-4-pyridin-2-yl-1H-imidazol-2-yl)benzamide] results in increased expression of BAMBI mRNA (PMID 27188386)
- [NOG protein co-treated with mercuric bromide co-treated with the compound co-treated with 4-(5-benzo(1,3)dioxol-5-yl-4-pyridin-2-yl-1H-imidazol-2-yl)benzamide] results in increased expression of BAMBI mRNA (PMID 27188386)
- [NOG protein co-treated with Panobinostat co-treated with the compound co-treated with 4-(5-benzo(1,3)dioxol-5-yl-4-pyridin-2-yl-1H-imidazol-2-yl)benzamide] results in increased expression of BAMBI mRNA (PMID 27188386)
- [NOG protein co-treated with p-Chloromercuribenzoic Acid co-treated with the compound co-treated with 4-(5-benzo(1,3)dioxol-5-yl-4-pyridin-2-yl-1H-imidazol-2-yl)benzamide] results in increased expression of BAMBI mRNA (PMID 27188386)
- [NOG protein co-treated with Phenylmercuric Acetate co-treated with the compound co-treated with 4-(5-benzo(1,3)dioxol-5-yl-4-pyridin-2-yl-1H-imidazol-2-yl)benzamide] results in increased expression of BAMBI mRNA (PMID 27188386)
- [NOG protein co-treated with trichostatin A co-treated with the compound co-treated with 4-(5-benzo(1,3)dioxol-5-yl-4-pyridin-2-yl-1H-imidazol-2-yl)benzamide] results in increased expression of BAMBI mRNA (PMID 27188386)
- [NOG protein co-treated with Valproic Acid co-treated with the compound co-treated with 4-(5-benzo(1,3)dioxol-5-yl-4-pyridin-2-yl-1H-imidazol-2-yl)benzamide] results in increased expression of BAMBI mRNA (PMID 27188386)
- [NOG protein co-treated with Phenylmercuric Acetate co-treated with the compound co-treated with 4-(5-benzo(1,3)dioxol-5-yl-4-pyridin-2-yl-1H-imidazol-2-yl)benzamide] results in increased expression of BANK1 mRNA (PMID 27188386)
- [NOG protein co-treated with Valproic Acid co-treated with the compound co-treated with 4-(5-benzo(1,3)dioxol-5-yl-4-pyridin-2-yl-1H-imidazol-2-yl)benzamide] results in increased expression of BANK1 mRNA (PMID 27188386)
- [NOG protein co-treated with Valproic Acid co-treated with the compound co-treated with 4-(5-benzo(1,3)dioxol-5-yl-4-pyridin-2-yl-1H-imidazol-2-yl)benzamide] results in decreased expression of BARHL1 mRNA (PMID 27188386)
- [NOG protein co-treated with trichostatin A co-treated with the compound co-treated with 4-(5-benzo(1,3)dioxol-5-yl-4-pyridin-2-yl-1H-imidazol-2-yl)benzamide] results in decreased expression of BASP1 mRNA (PMID 27188386)
- [NOG protein co-treated with Valproic Acid co-treated with the compound co-treated with 4-(5-benzo(1,3)dioxol-5-yl-4-pyridin-2-yl-1H-imidazol-2-yl)benzamide] results in increased expression of BATF3 mRNA (PMID 27188386)
- [NOG protein co-treated with methylmercuric chloride co-treated with the compound co-treated with 4-(5-benzo(1,3)dioxol-5-yl-4-pyridin-2-yl-1H-imidazol-2-yl)benzamide] results in increased expression of BAX mRNA (PMID 27188386)
- [NOG protein co-treated with Phenylmercuric Acetate co-treated with the compound co-treated with 4-(5-benzo(1,3)dioxol-5-yl-4-pyridin-2-yl-1H-imidazol-2-yl)benzamide] results in increased expression of BAX mRNA (PMID 27188386)
- [NOG protein co-treated with Panobinostat co-treated with the compound co-treated with 4-(5-benzo(1,3)dioxol-5-yl-4-pyridin-2-yl-1H-imidazol-2-yl)benzamide] results in increased expression of BAZ1A mRNA (PMID 27188386)
- [NOG protein co-treated with Phenylmercuric Acetate co-treated with the compound co-treated with 4-(5-benzo(1,3)dioxol-5-yl-4-pyridin-2-yl-1H-imidazol-2-yl)benzamide] results in increased expression of BAZ1A mRNA (PMID 27188386)
- [NOG protein co-treated with trichostatin A co-treated with the compound co-treated with 4-(5-benzo(1,3)dioxol-5-yl-4-pyridin-2-yl-1H-imidazol-2-yl)benzamide] results in increased expression of BAZ1A mRNA (PMID 27188386)
- [NOG protein co-treated with Valproic Acid co-treated with the compound co-treated with 4-(5-benzo(1,3)dioxol-5-yl-4-pyridin-2-yl-1H-imidazol-2-yl)benzamide] results in increased expression of BAZ1A mRNA (PMID 27188386)
- [NOG protein co-treated with Vorinostat co-treated with the compound co-treated with 4-(5-benzo(1,3)dioxol-5-yl-4-pyridin-2-yl-1H-imidazol-2-yl)benzamide] results in increased expression of BAZ1A mRNA (PMID 27188386)
- [NOG protein co-treated with entinostat co-treated with the compound co-treated with 4-(5-benzo(1,3)dioxol-5-yl-4-pyridin-2-yl-1H-imidazol-2-yl)benzamide] results in decreased expression of BAZ2B mRNA (PMID 27188386)
- [NOG protein co-treated with Valproic Acid co-treated with the compound co-treated with 4-(5-benzo(1,3)dioxol-5-yl-4-pyridin-2-yl-1H-imidazol-2-yl)benzamide] results in decreased expression of BAZ2B mRNA (PMID 27188386)
- [NOG protein co-treated with entinostat co-treated with the compound co-treated with 4-(5-benzo(1,3)dioxol-5-yl-4-pyridin-2-yl-1H-imidazol-2-yl)benzamide] results in decreased expression of BBIP1 mRNA (PMID 27188386)
- [NOG protein co-treated with trichostatin A co-treated with the compound co-treated with 4-(5-benzo(1,3)dioxol-5-yl-4-pyridin-2-yl-1H-imidazol-2-yl)benzamide] results in decreased expression of BBIP1 mRNA (PMID 27188386)
- [NOG protein co-treated with Valproic Acid co-treated with the compound co-treated with 4-(5-benzo(1,3)dioxol-5-yl-4-pyridin-2-yl-1H-imidazol-2-yl)benzamide] results in decreased expression of BBIP1 mRNA (PMID 27188386)
- [NOG protein co-treated with trichostatin A co-treated with the compound co-treated with 4-(5-benzo(1,3)dioxol-5-yl-4-pyridin-2-yl-1H-imidazol-2-yl)benzamide] results in decreased expression of BBS10 mRNA (PMID 27188386)
- [NOG protein co-treated with belinostat co-treated with the compound co-treated with 4-(5-benzo(1,3)dioxol-5-yl-4-pyridin-2-yl-1H-imidazol-2-yl)benzamide] results in increased expression of BBS9 mRNA (PMID 27188386)
- [NOG protein co-treated with entinostat co-treated with the compound co-treated with 4-(5-benzo(1,3)dioxol-5-yl-4-pyridin-2-yl-1H-imidazol-2-yl)benzamide] results in increased expression of BBS9 mRNA (PMID 27188386)
- [NOG protein co-treated with mercuric bromide co-treated with the compound co-treated with 4-(5-benzo(1,3)dioxol-5-yl-4-pyridin-2-yl-1H-imidazol-2-yl)benzamide] results in increased expression of BBS9 mRNA (PMID 27188386)
- [NOG protein co-treated with Phenylmercuric Acetate co-treated with the compound co-treated with 4-(5-benzo(1,3)dioxol-5-yl-4-pyridin-2-yl-1H-imidazol-2-yl)benzamide] results in increased expression of BBS9 mRNA (PMID 27188386)
- [NOG protein co-treated with Valproic Acid co-treated with the compound co-treated with 4-(5-benzo(1,3)dioxol-5-yl-4-pyridin-2-yl-1H-imidazol-2-yl)benzamide] results in increased expression of BBS9 mRNA (PMID 27188386)
- [NOG protein co-treated with trichostatin A co-treated with the compound co-treated with 4-(5-benzo(1,3)dioxol-5-yl-4-pyridin-2-yl-1H-imidazol-2-yl)benzamide] results in increased expression of BBX mRNA (PMID 27188386)
- [NOG protein co-treated with Phenylmercuric Acetate co-treated with the compound co-treated with 4-(5-benzo(1,3)dioxol-5-yl-4-pyridin-2-yl-1H-imidazol-2-yl)benzamide] results in increased expression of BCAN mRNA (PMID 27188386)
- [NOG protein co-treated with Valproic Acid co-treated with the compound co-treated with 4-(5-benzo(1,3)dioxol-5-yl-4-pyridin-2-yl-1H-imidazol-2-yl)benzamide] results in decreased expression of BCAP29 mRNA (PMID 27188386)
- [NOG protein co-treated with trichostatin A co-treated with the compound co-treated with 4-(5-benzo(1,3)dioxol-5-yl-4-pyridin-2-yl-1H-imidazol-2-yl)benzamide] results in increased expression of BCAR3 mRNA (PMID 27188386)
- [NOG protein co-treated with entinostat co-treated with the compound co-treated with 4-(5-benzo(1,3)dioxol-5-yl-4-pyridin-2-yl-1H-imidazol-2-yl)benzamide] results in decreased expression of BCHE mRNA (PMID 27188386)
- [NOG protein co-treated with methylmercuric chloride co-treated with the compound co-treated with 4-(5-benzo(1,3)dioxol-5-yl-4-pyridin-2-yl-1H-imidazol-2-yl)benzamide] results in decreased expression of BCHE mRNA (PMID 27188386)
- [NOG protein co-treated with p-Chloromercuribenzoic Acid co-treated with the compound co-treated with 4-(5-benzo(1,3)dioxol-5-yl-4-pyridin-2-yl-1H-imidazol-2-yl)benzamide] results in decreased expression of BCHE mRNA (PMID 27188386)
- [NOG protein co-treated with Phenylmercuric Acetate co-treated with the compound co-treated with 4-(5-benzo(1,3)dioxol-5-yl-4-pyridin-2-yl-1H-imidazol-2-yl)benzamide] results in decreased expression of BCHE mRNA (PMID 27188386)
- [NOG protein co-treated with trichostatin A co-treated with the compound co-treated with 4-(5-benzo(1,3)dioxol-5-yl-4-pyridin-2-yl-1H-imidazol-2-yl)benzamide] results in increased expression of BCHE mRNA (PMID 27188386)
- [NOG protein co-treated with Valproic Acid co-treated with the compound co-treated with 4-(5-benzo(1,3)dioxol-5-yl-4-pyridin-2-yl-1H-imidazol-2-yl)benzamide] results in increased expression of BCHE mRNA (PMID 27188386)
- [NOG protein co-treated with Vorinostat co-treated with the compound co-treated with 4-(5-benzo(1,3)dioxol-5-yl-4-pyridin-2-yl-1H-imidazol-2-yl)benzamide] results in increased expression of BCHE mRNA (PMID 27188386)
- [NOG protein co-treated with belinostat co-treated with the compound co-treated with 4-(5-benzo(1,3)dioxol-5-yl-4-pyridin-2-yl-1H-imidazol-2-yl)benzamide] results in increased expression of BCL11A mRNA (PMID 27188386)
- [NOG protein co-treated with entinostat co-treated with the compound co-treated with 4-(5-benzo(1,3)dioxol-5-yl-4-pyridin-2-yl-1H-imidazol-2-yl)benzamide] results in increased expression of BCL11A mRNA (PMID 27188386)
- [NOG protein co-treated with mercuric bromide co-treated with the compound co-treated with 4-(5-benzo(1,3)dioxol-5-yl-4-pyridin-2-yl-1H-imidazol-2-yl)benzamide] results in increased expression of BCL11A mRNA (PMID 27188386)
- [NOG protein co-treated with Panobinostat co-treated with the compound co-treated with 4-(5-benzo(1,3)dioxol-5-yl-4-pyridin-2-yl-1H-imidazol-2-yl)benzamide] results in increased expression of BCL11A mRNA (PMID 27188386)
- [NOG protein co-treated with Phenylmercuric Acetate co-treated with the compound co-treated with 4-(5-benzo(1,3)dioxol-5-yl-4-pyridin-2-yl-1H-imidazol-2-yl)benzamide] results in increased expression of BCL11A mRNA (PMID 27188386)
- [NOG protein co-treated with trichostatin A co-treated with the compound co-treated with 4-(5-benzo(1,3)dioxol-5-yl-4-pyridin-2-yl-1H-imidazol-2-yl)benzamide] results in increased expression of BCL11A mRNA (PMID 27188386)
- [NOG protein co-treated with Valproic Acid co-treated with the compound co-treated with 4-(5-benzo(1,3)dioxol-5-yl-4-pyridin-2-yl-1H-imidazol-2-yl)benzamide] results in increased expression of BCL11A mRNA (PMID 27188386)
- [NOG protein co-treated with Vorinostat co-treated with the compound co-treated with 4-(5-benzo(1,3)dioxol-5-yl-4-pyridin-2-yl-1H-imidazol-2-yl)benzamide] results in increased expression of BCL11A mRNA (PMID 27188386)
- [NOG protein co-treated with Valproic Acid co-treated with the compound co-treated with 4-(5-benzo(1,3)dioxol-5-yl-4-pyridin-2-yl-1H-imidazol-2-yl)benzamide] results in increased expression of BCL11B mRNA (PMID 27188386)
- Acetylcysteine inhibits the reaction [the compound results in decreased expression of BCL2 protein] (PMID 31900833)
- the compound inhibits the reaction [Artesunate results in decreased expression of BCL2 protein] (PMID 33002460)
- the compound inhibits the reaction [beta-ionone results in decreased expression of BCL2 protein] (PMID 36843289)
- the compound inhibits the reaction [pachymic acid results in decreased expression of BCL2 mRNA] (PMID 35524978)
- the compound promotes the reaction [Silybin results in decreased expression of BCL2 protein] (PMID 34053323)
- FOXP3 protein inhibits the reaction [the compound results in decreased expression of BCL2 protein] (PMID 31900833)
- [NOG protein co-treated with belinostat co-treated with the compound co-treated with 4-(5-benzo(1,3)dioxol-5-yl-4-pyridin-2-yl-1H-imidazol-2-yl)benzamide] results in decreased expression of BCL2 mRNA (PMID 27188386)
- [NOG protein co-treated with entinostat co-treated with the compound co-treated with 4-(5-benzo(1,3)dioxol-5-yl-4-pyridin-2-yl-1H-imidazol-2-yl)benzamide] results in decreased expression of BCL2 mRNA (PMID 27188386)
- [NOG protein co-treated with Panobinostat co-treated with the compound co-treated with 4-(5-benzo(1,3)dioxol-5-yl-4-pyridin-2-yl-1H-imidazol-2-yl)benzamide] results in decreased expression of BCL2 mRNA (PMID 27188386)
- Acetylcysteine inhibits the reaction [the compound results in decreased expression of BCL2L1 protein] (PMID 31900833)
- FOXP3 protein inhibits the reaction [the compound results in decreased expression of BCL2L1 protein] (PMID 31900833)
- [NOG protein co-treated with Phenylmercuric Acetate co-treated with the compound co-treated with 4-(5-benzo(1,3)dioxol-5-yl-4-pyridin-2-yl-1H-imidazol-2-yl)benzamide] results in increased expression of BCL2L1 mRNA (PMID 27188386)
- the compound inhibits the reaction [Penfluridol results in increased expression of BCL2L11 mRNA] (PMID 35530161)
- [NOG protein co-treated with entinostat co-treated with the compound co-treated with 4-(5-benzo(1,3)dioxol-5-yl-4-pyridin-2-yl-1H-imidazol-2-yl)benzamide] results in decreased expression of BCL2L11 mRNA (PMID 27188386)
- [NOG protein co-treated with mercuric bromide co-treated with the compound co-treated with 4-(5-benzo(1,3)dioxol-5-yl-4-pyridin-2-yl-1H-imidazol-2-yl)benzamide] results in decreased expression of BCL2L11 mRNA (PMID 27188386)
- [NOG protein co-treated with Panobinostat co-treated with the compound co-treated with 4-(5-benzo(1,3)dioxol-5-yl-4-pyridin-2-yl-1H-imidazol-2-yl)benzamide] results in decreased expression of BCL2L11 mRNA (PMID 27188386)
- [NOG protein co-treated with p-Chloromercuribenzoic Acid co-treated with the compound co-treated with 4-(5-benzo(1,3)dioxol-5-yl-4-pyridin-2-yl-1H-imidazol-2-yl)benzamide] results in decreased expression of BCL2L11 mRNA (PMID 27188386)
- [NOG protein co-treated with Phenylmercuric Acetate co-treated with the compound co-treated with 4-(5-benzo(1,3)dioxol-5-yl-4-pyridin-2-yl-1H-imidazol-2-yl)benzamide] results in decreased expression of BCL2L11 mRNA (PMID 27188386)
- [NOG protein co-treated with trichostatin A co-treated with the compound co-treated with 4-(5-benzo(1,3)dioxol-5-yl-4-pyridin-2-yl-1H-imidazol-2-yl)benzamide] results in decreased expression of BCL2L11 mRNA (PMID 27188386)
- [NOG protein co-treated with Valproic Acid co-treated with the compound co-treated with 4-(5-benzo(1,3)dioxol-5-yl-4-pyridin-2-yl-1H-imidazol-2-yl)benzamide] results in decreased expression of BCL2L11 mRNA (PMID 27188386)
- [NOG protein co-treated with Vorinostat co-treated with the compound co-treated with 4-(5-benzo(1,3)dioxol-5-yl-4-pyridin-2-yl-1H-imidazol-2-yl)benzamide] results in decreased expression of BCL2L11 mRNA (PMID 27188386)
- [NOG protein co-treated with p-Chloromercuribenzoic Acid co-treated with the compound co-treated with 4-(5-benzo(1,3)dioxol-5-yl-4-pyridin-2-yl-1H-imidazol-2-yl)benzamide] results in increased expression of BCL6 mRNA (PMID 27188386)
- [NOG protein co-treated with Phenylmercuric Acetate co-treated with the compound co-treated with 4-(5-benzo(1,3)dioxol-5-yl-4-pyridin-2-yl-1H-imidazol-2-yl)benzamide] results in increased expression of BCL6 mRNA (PMID 27188386)
- [NOG protein co-treated with Phenylmercuric Acetate co-treated with the compound co-treated with 4-(5-benzo(1,3)dioxol-5-yl-4-pyridin-2-yl-1H-imidazol-2-yl)benzamide] results in decreased expression of BCL6B mRNA (PMID 27188386)
- [NOG protein co-treated with Phenylmercuric Acetate co-treated with the compound co-treated with 4-(5-benzo(1,3)dioxol-5-yl-4-pyridin-2-yl-1H-imidazol-2-yl)benzamide] results in decreased expression of BCL7A mRNA (PMID 27188386)
- [NOG protein co-treated with Valproic Acid co-treated with the compound co-treated with 4-(5-benzo(1,3)dioxol-5-yl-4-pyridin-2-yl-1H-imidazol-2-yl)benzamide] results in decreased expression of BCL7A mRNA (PMID 27188386)
- [NOG protein co-treated with Valproic Acid co-treated with the compound co-treated with 4-(5-benzo(1,3)dioxol-5-yl-4-pyridin-2-yl-1H-imidazol-2-yl)benzamide] results in decreased expression of BCLAF1 mRNA (PMID 27188386)
- [NOG protein co-treated with entinostat co-treated with the compound co-treated with 4-(5-benzo(1,3)dioxol-5-yl-4-pyridin-2-yl-1H-imidazol-2-yl)benzamide] results in decreased expression of BCO1 mRNA (PMID 27188386)
- [NOG protein co-treated with mercuric bromide co-treated with the compound co-treated with 4-(5-benzo(1,3)dioxol-5-yl-4-pyridin-2-yl-1H-imidazol-2-yl)benzamide] results in decreased expression of BCO1 mRNA (PMID 27188386)
- [NOG protein co-treated with Phenylmercuric Acetate co-treated with the compound co-treated with 4-(5-benzo(1,3)dioxol-5-yl-4-pyridin-2-yl-1H-imidazol-2-yl)benzamide] results in decreased expression of BCO1 mRNA (PMID 27188386)
- [NOG protein co-treated with trichostatin A co-treated with the compound co-treated with 4-(5-benzo(1,3)dioxol-5-yl-4-pyridin-2-yl-1H-imidazol-2-yl)benzamide] results in decreased expression of BCO1 mRNA (PMID 27188386)
- [NOG protein co-treated with Valproic Acid co-treated with the compound co-treated with 4-(5-benzo(1,3)dioxol-5-yl-4-pyridin-2-yl-1H-imidazol-2-yl)benzamide] results in decreased expression of BCO1 mRNA (PMID 27188386)
- [NOG protein co-treated with p-Chloromercuribenzoic Acid co-treated with the compound co-treated with 4-(5-benzo(1,3)dioxol-5-yl-4-pyridin-2-yl-1H-imidazol-2-yl)benzamide] results in decreased expression of BCOR mRNA (PMID 27188386)
- [NOG protein co-treated with Phenylmercuric Acetate co-treated with the compound co-treated with 4-(5-benzo(1,3)dioxol-5-yl-4-pyridin-2-yl-1H-imidazol-2-yl)benzamide] results in decreased expression of BCOR mRNA (PMID 27188386)
- [NOG protein co-treated with trichostatin A co-treated with the compound co-treated with 4-(5-benzo(1,3)dioxol-5-yl-4-pyridin-2-yl-1H-imidazol-2-yl)benzamide] results in decreased expression of BCOR mRNA (PMID 27188386)
- [NOG protein co-treated with Valproic Acid co-treated with the compound co-treated with 4-(5-benzo(1,3)dioxol-5-yl-4-pyridin-2-yl-1H-imidazol-2-yl)benzamide] results in decreased expression of BCOR mRNA (PMID 27188386)
- [NOG protein co-treated with entinostat co-treated with the compound co-treated with 4-(5-benzo(1,3)dioxol-5-yl-4-pyridin-2-yl-1H-imidazol-2-yl)benzamide] results in increased expression of BDH1 mRNA (PMID 27188386)
- [NOG protein co-treated with Valproic Acid co-treated with the compound co-treated with 4-(5-benzo(1,3)dioxol-5-yl-4-pyridin-2-yl-1H-imidazol-2-yl)benzamide] results in increased expression of BDKRB2 mRNA (PMID 27188386)
- [NOG protein co-treated with mercuric bromide co-treated with the compound co-treated with 4-(5-benzo(1,3)dioxol-5-yl-4-pyridin-2-yl-1H-imidazol-2-yl)benzamide] results in increased expression of BDNF mRNA (PMID 27188386)
- [NOG protein co-treated with trichostatin A co-treated with the compound co-treated with 4-(5-benzo(1,3)dioxol-5-yl-4-pyridin-2-yl-1H-imidazol-2-yl)benzamide] results in decreased expression of BDP1 mRNA (PMID 27188386)
- [NOG protein co-treated with trichostatin A co-treated with the compound co-treated with 4-(5-benzo(1,3)dioxol-5-yl-4-pyridin-2-yl-1H-imidazol-2-yl)benzamide] results in increased expression of BEAN1 mRNA (PMID 27188386)
- Alpha-Amanitin inhibits the reaction [the compound results in decreased expression of BECN1 protein] (PMID 37329965)
- the compound inhibits the reaction [graphene oxide results in increased expression of BECN1 protein] (PMID 32430275)
- the compound inhibits the reaction [Nicotine promotes the reaction [Dextran Sulfate results in increased expression of BECN1 protein]] (PMID 31926917)
- the compound inhibits the reaction [tris(1,3-dichloro-2-propyl)phosphate results in increased expression of BECN1 protein] (PMID 28025121)
- [NOG protein co-treated with Panobinostat co-treated with the compound co-treated with 4-(5-benzo(1,3)dioxol-5-yl-4-pyridin-2-yl-1H-imidazol-2-yl)benzamide] results in decreased expression of BEGAIN mRNA (PMID 27188386)
- [NOG protein co-treated with Phenylmercuric Acetate co-treated with the compound co-treated with 4-(5-benzo(1,3)dioxol-5-yl-4-pyridin-2-yl-1H-imidazol-2-yl)benzamide] results in decreased expression of BEGAIN mRNA (PMID 27188386)
- [NOG protein co-treated with entinostat co-treated with the compound co-treated with 4-(5-benzo(1,3)dioxol-5-yl-4-pyridin-2-yl-1H-imidazol-2-yl)benzamide] results in increased expression of BEND3 mRNA (PMID 27188386)
- [NOG protein co-treated with mercuric bromide co-treated with the compound co-treated with 4-(5-benzo(1,3)dioxol-5-yl-4-pyridin-2-yl-1H-imidazol-2-yl)benzamide] results in decreased expression of BEND4 mRNA (PMID 27188386)
- [NOG protein co-treated with p-Chloromercuribenzoic Acid co-treated with the compound co-treated with 4-(5-benzo(1,3)dioxol-5-yl-4-pyridin-2-yl-1H-imidazol-2-yl)benzamide] results in decreased expression of BEND4 mRNA (PMID 27188386)
- [NOG protein co-treated with Phenylmercuric Acetate co-treated with the compound co-treated with 4-(5-benzo(1,3)dioxol-5-yl-4-pyridin-2-yl-1H-imidazol-2-yl)benzamide] results in decreased expression of BEND4 mRNA (PMID 27188386)
- [NOG protein co-treated with trichostatin A co-treated with the compound co-treated with 4-(5-benzo(1,3)dioxol-5-yl-4-pyridin-2-yl-1H-imidazol-2-yl)benzamide] results in decreased expression of BEND4 mRNA (PMID 27188386)
- [NOG protein co-treated with Valproic Acid co-treated with the compound co-treated with 4-(5-benzo(1,3)dioxol-5-yl-4-pyridin-2-yl-1H-imidazol-2-yl)benzamide] results in decreased expression of BEND4 mRNA (PMID 27188386)
- [NOG protein co-treated with entinostat co-treated with the compound co-treated with 4-(5-benzo(1,3)dioxol-5-yl-4-pyridin-2-yl-1H-imidazol-2-yl)benzamide] results in decreased expression of BEND5 mRNA (PMID 27188386)
- [NOG protein co-treated with Phenylmercuric Acetate co-treated with the compound co-treated with 4-(5-benzo(1,3)dioxol-5-yl-4-pyridin-2-yl-1H-imidazol-2-yl)benzamide] results in decreased expression of BEND5 mRNA (PMID 27188386)
- [NOG protein co-treated with trichostatin A co-treated with the compound co-treated with 4-(5-benzo(1,3)dioxol-5-yl-4-pyridin-2-yl-1H-imidazol-2-yl)benzamide] results in decreased expression of BEND5 mRNA (PMID 27188386)
- [NOG protein co-treated with mercuric bromide co-treated with the compound co-treated with 4-(5-benzo(1,3)dioxol-5-yl-4-pyridin-2-yl-1H-imidazol-2-yl)benzamide] results in increased expression of BEND6 mRNA (PMID 27188386)
- [NOG protein co-treated with p-Chloromercuribenzoic Acid co-treated with the compound co-treated with 4-(5-benzo(1,3)dioxol-5-yl-4-pyridin-2-yl-1H-imidazol-2-yl)benzamide] results in increased expression of BEND6 mRNA (PMID 27188386)
- [NOG protein co-treated with Phenylmercuric Acetate co-treated with the compound co-treated with 4-(5-benzo(1,3)dioxol-5-yl-4-pyridin-2-yl-1H-imidazol-2-yl)benzamide] results in increased expression of BEND6 mRNA (PMID 27188386)
- [NOG protein co-treated with Valproic Acid co-treated with the compound co-treated with 4-(5-benzo(1,3)dioxol-5-yl-4-pyridin-2-yl-1H-imidazol-2-yl)benzamide] results in increased expression of BEND6 mRNA (PMID 27188386)
- [NOG protein co-treated with trichostatin A co-treated with the compound co-treated with 4-(5-benzo(1,3)dioxol-5-yl-4-pyridin-2-yl-1H-imidazol-2-yl)benzamide] results in decreased expression of BEND7 mRNA (PMID 27188386)
- [NOG protein co-treated with Valproic Acid co-treated with the compound co-treated with 4-(5-benzo(1,3)dioxol-5-yl-4-pyridin-2-yl-1H-imidazol-2-yl)benzamide] results in decreased expression of BEND7 mRNA (PMID 27188386)
- [NOG protein co-treated with entinostat co-treated with the compound co-treated with 4-(5-benzo(1,3)dioxol-5-yl-4-pyridin-2-yl-1H-imidazol-2-yl)benzamide] results in increased expression of BEST2 mRNA (PMID 27188386)

Compound: dorsomorphin (MeSH C516138)
